A lipid-related gene of Rattus norvegicus (LIPID MAPS Proteome Database).

EC Number: 1.2.1.36
Summary: ubiquitous enzyme located in virtually all mammalian tissues; catalyzes oxidation of aldehyde substrates to carboxylic acids; detoxifies ethanol-derived acetaldehyde [RGD, Feb 2006]
Catalytic Activity: Retinal + NAD(+) + H(2)O = retinoate + NADH.
Enzyme Regulation: Inhibited by chloral hydrate.
Function: Is capable of converting 9-cis and all-trans retinal to corresponding retinoic acid with high efficiency, 9-cis retinal being 2-fold more active than all-trans retinal.
Pathway: Cofactor metabolism; retinol metabolism.
Ptm: The N-terminus is blocked.
Similarity: Belongs to the aldehyde dehydrogenase family
Subcellular Location: Cytoplasm.
Subunit: Homotetramer
Tissue Specificity: Strongly expressed in kidney, lung, testis, intestine, stomach, and trachea, but weakly in the liver.
KEGG pathways: Metabolic pathways; Retinol metabolism
Reactome pathways: Biological oxidations; Ethanol oxidation; Metabolism; Phase 1 - Functionalization of compounds
GO function: 3-chloroallyl aldehyde dehydrogenase activity (TAS); aldehyde dehydrogenase (NAD) activity (IDA); benzaldehyde dehydrogenase (NAD+) activity (IDA); identical protein binding (IDA); retinal dehydrogenase activity (IDA)
GO process: 9-cis-retinoic acid biosynthetic process (IEA); 9-cis-retinoic acid metabolic process (IDA); estrous cycle phase (IEP); kidney development (IEP); liver development (IEP); midgut development (IEP); optic cup morphogenesis involved in camera-type eye development (IEA); positive regulation of apoptotic process (IEA); protein homotetramerization (IDA); response to drug (IEP); response to estradiol (IEP); response to ethanol (IDA); response to organic cyclic compound (IEP); response to oxidative stress (IMP); response to retinoic acid (IEP); retinoic acid biosynthetic process (IMP); retinol metabolic process (IEA)
GO component: cytoplasm (IDA); nucleus (IDA)
Domains: Aldehyde dehydrogenase N-terminal domain; Aldehyde dehydrogenase domain; Aldehyde dehydrogenase, C-terminal; Aldehyde dehydrogenase, cysteine active site; Aldehyde dehydrogenase, glutamic acid active site; Aldehyde/histidinol dehydrogenase

This is Aldh1a1, aldehyde dehydrogenase 1 family, member A1 (Rattus norvegicus).